Type: synthetic organic

Targets:
1. coactivator associated arginine methyltransferase 1 [CARM1] (inhibitor, inhibition, selective; pIC50 8.0; human)
2. heat shock protein 90 alpha family class A member 1 [HSP90AA1] (inhibitor, inhibition; pIC50 8.7; human; PMID 24332488)

Ligand: BIIB021